12 reactions in ModelSEED biochemistry, ordered through shared intermediates.

1. O2 + H+ + Cholesterol + NADH-P-OR-NOP <=> 2 H2O + Provitamin D3 + NAD-P-OR-NOP
  unnamed reaction, rxn46082; EC 1.14.19.21
2. Provitamin D3 => 14alpha-hydroxy-cholesta-4,7-diene-3,6-dione
  unnamed reaction, rxn44233
3. NADPH + H+ + 14alpha-hydroxy-cholesta-4,7-diene-3,6-dione <=> NADP + Diketol
  unnamed reaction, rxn46190
4. O2 + Diketol + Reduced-Flavoproteins <=> H2O + H+ + 2,22-Dideoxy-3-dehydroecdysone + Oxidized-Flavoproteins
  unnamed reaction, rxn42414
5. O2 + 2 H+ + 2,22-Dideoxy-3-dehydroecdysone + 2 Reduced-adrenal-ferredoxins <=> H2O + 3-Dehydro-2-deoxyecdysone + 2 Oxidized-adrenal-ferredoxins
  3-dehydro-2,22-deoxyecdysone 22-hydroxylase, rxn44146; EC 1.14.15.M6
6. O2 + 2 H+ + 3-Dehydro-2-deoxyecdysone + 2 Reduced-adrenal-ferredoxins <=> H2O + 3-Dehydroecdysone + 2 Oxidized-adrenal-ferredoxins
  unnamed reaction, rxn43274
7. NADH + H+ + 3-Dehydroecdysone <=> NAD + Ecdysone
  R08141, rxn11527; EC 1.1.1.-; dG'0 -2.2 +/- 0.4 kcal/mol (eQuilibrator)
8. O2 + 2 H+ + Ecdysone + 2 Reduced-adrenal-ferredoxins <=> H2O + 20-Hydroxyecdysone + 2 Oxidized-adrenal-ferredoxins
  unnamed reaction, rxn41102; EC 1.14.99.22
9. O2 + 3beta,5beta-Ketodiol + Reduced flavin <=> H2O + H+ + Flavin + 2,22-Dideoxyecdysone
  unnamed reaction, rxn41555
10. O2 + 2 H+ + 2,22-Dideoxyecdysone + 2 Reduced-adrenal-ferredoxins <=> H2O + 2-Deoxyecdysone + 2 Oxidized-adrenal-ferredoxins
  unnamed reaction, rxn45145
11. O2 + 2 H+ + 2-Deoxyecdysone + 2 Reduced-adrenal-ferredoxins <=> H2O + Ecdysone + 2 Oxidized-adrenal-ferredoxins
  unnamed reaction, rxn48064
12. Diketol + Donor-H2 <=> 3beta,5beta-Ketodiol + Acceptor
  3-dehydroecdysteroid 3beta-reductase, rxn47867

Name of this MetaCyc pathway: ecdysone and 20-hydroxyecdysone biosynthesis
Classes: Hormone Biosynthesis